Reaction: 1,2-Diacyl-sn-glycerol(14:0/20:5(5Z,8Z,11Z,14Z,17Z)) + tetradecanoyl-CoA = Triacylglycerol (14:0/20:5(5Z,8Z,11Z,14Z,17Z)/14:0) + CoA
Not balanced or not checked.
Compounds:
- 1,2-Diacyl-sn-glycerol(14:0/20:5(5Z,8Z,11Z,14Z,17Z)) (MNXM1091508; biggM:12dgr140205n3)
- tetradecanoyl-CoA (MNXM1104283; chebi:57385), C35H58N7O17P3S, charge -4, SMILES CCCCCCCCCCCCCC(=O)SCCNC(=O)CCNC(=O)[C@H](O)C(C)(C)COP(=O)([O-])OP(=O)([O-])OC[C@H]1O[C@@H](N2C=NC3=C2N=CN=C3N)[C@H](O)[C@@H]1OP(=O)([O-])[O-]
- Triacylglycerol (14:0/20:5(5Z,8Z,11Z,14Z,17Z)/14:0) (MNXM1094162; biggM:tag140205n3140)
- CoA (MNXM727276; chebi:57287), C21H32N7O16P3S, charge -4, SMILES CC(C)(COP(=O)([O-])OP(=O)([O-])OC[C@H]1O[C@@H](N2C=NC3=C2N=CN=C3N)[C@H](O)[C@@H]1OP(=O)([O-])[O-])[C@@H](O)C(=O)NCCC(=O)NCCS

The same reaction in each source database:
- BiGG: Coenzyme A + Triacylglycerol (14:0/20:5(5Z,8Z,11Z,14Z,17Z)/14:0) = Tetradecanoyl-CoA (n-C14:0CoA) + 1,2-Diacyl-sn-glycerol(14:0/20:5(5Z,8Z,11Z,14Z,17Z))

Names: Acyl-CoA: diacylglycerol acyltransferase (14:0/20:5(5Z,8Z,11Z,14Z,17Z)/14:0)

Source identifiers: BiGG ACOADAGAT_MYRS_EPA_MYRS_c
MetaNetX MNXR154302
